Organism: Arabidopsis thaliana

Ligands in cell-cell communication lists:
1. PAP3 (Purple acid phosphatase 3): listed by PlantPhoneDB; from IntAct; from BIOGRID

Receptor: AAP3
Protein name: Amino acid permease 3